HSP90AB2P (heat shock protein 90kDa alpha (cytosolic), class B member 2, pseudogene)
Signalling relations curated in SPIKE. Organism: Homo sapiens.

Member of: HSP90 (family)